MNXR137281: Inositol-1,4,5-trisphosphate 5-phosphatase

Reaction: 1-Phosphatidyl-myo-inositol + phosphate = phosphatidylinositol 4-phosphate + H2O
Not balanced or not checked.
Compounds:
- 1-Phosphatidyl-myo-inositol (MNXM730340; seedM:cpd11822)
- phosphate (MNXM9; chebi:43474), HO4P, charge -2, SMILES [H]OP(=O)([O-])[O-]
- phosphatidylinositol 4-phosphate (MNXM95573; chebi:37530)
- H2O (WATER; mnx:WATER), H2O, charge 0, SMILES [H]O[H]

The same reaction in each source database:
- ModelSEED rxn13011 (Inositol-1,4,5-trisphosphate 5-phosphatase; INP52_2): H2O + Phosphatidylinositol 4-phosphate = Phosphate + 1-Phosphatidyl-myo-inositol
